Curated chemical-gene interactions, Comparative Toxicogenomics Database
Organism: Homo sapiens

The compound results in decreased activity of protein:
- CAPN1 (PMID 20878076)

The compound affects the localization of protein:
- IL1A (PMID 24024155)

Interactions in context:
- the compound inhibits the reaction [Tetrachlorodibenzodioxin results in increased degradation of AHR protein] (PMID 16891617)
- the compound inhibits the reaction [CAPN1 protein results in increased susceptibility to Cisplatin] (PMID 20878076)
- the compound inhibits the reaction [Tetrachlorodibenzodioxin results in increased expression of CYP1A1 mRNA] (PMID 16891617)

Effects on cell and tissue processes:
- the compound results in decreased viral life cycle, in Induced Pluripotent Stem Cells, Alveolar Epithelial Cells (PMID 32707573)

Compound: calpain inhibitor III (MeSH C058076)
